bleomycetin
Oryctolagus cuniculus, Comparative Toxicogenomics Database, MeSH C025703

Bleomycetin results in increased expression of mRNA:
- COL1A1, TGFB1, TNF (PMID 20937628)
